Evolution of the therapeutic approaches for focal segmental glomerulosclerosis recurrence and related recent perspectives
Update on the treatment of focal segmental glomerulosclerosis in renal transplantation. Maria Messina, et al. World J Transplant. 2016 Mar 24;6(1):54-68. PMC4801805, F1

Evolution of the therapeutic approaches for focal segmental glomerulosclerosis recurrence and related recent perspectives. The various treatments and their mechanisms are represented by the star shapes. CyA: Cyclosporine; PE: Plasma exchange; MMF: Mycophenolate mofetil; suPAR: Soluble form of the urokinase type plasminogen activator receptor; CYC: Cyclophosphamide; RTX: Rituximab®; IA: Immuno-adsorption; Synpo: Synaptopodine; SMLPD-3b: Sphingomyelin-phosphodiesterase-acid-like-3b protein. Note: Steroids also regulate the podocyte activity of stabilizing the actin cytoskeleton, preserving glomerular permeselectivity, and directly reducing apoptosis via the PI3K/Akt signaling pathway.
